# lptB, lipopolysaccharide export ABC transporter ATPase (Escherichia coli K-12)

Lipid-related gene in the LIPID MAPS Proteome Database (LMP007628). Gene ID 947725. UniProt P0A9V1.

Synonyms: ECK3190; JW3168; yhbG
Summary: LptB depletion results in rifampicin/bile salts sensitivity, indicative of an outer membrane integrity defect. [More information is available at EcoGene: EG11680]. LptB is an ATP-binding component of the LptAB-YrbK ABC transporter. [More information is available at EcoCyc: EG11680].
Disruption Phenotype: Results in an earlier growth arrest and onset of cell lethality. {ECO:0000269 PubMed:16765569}.
Function: Part of the ABC transporter complex LptBFG involved in the translocation of lipopolysaccharide (LPS) from the inner membrane to the outer membrane. Probably responsible for energy coupling to the transport system. {ECO:0000269 PubMed:16765569, ECO:0000269 PubMed:17056748, ECO:0000269 PubMed:18424520}.
Induction: Transcriptionally regulated by sigma-E factor. {ECO:0000269 PubMed:17056748}.
Similarity: Belongs to the ABC transporter superfamily. Outer membrane lipopolysaccharide export (TC 1.B.42) family. {ECO:0000305}.
Similarity: Contains 1 ABC transporter domain. {ECO:0000255 PROSITE-ProRule:PRU00434}.
Subcellular Location: Cytoplasm {ECO:0000269 PubMed:16079137}. Cell inner membrane {ECO:0000269 PubMed:16079137}; Peripheral membrane protein {ECO:0000269 PubMed:16079137}; Cytoplasmic side {ECO:0000269 PubMed:16079137}.
Subunit: Component of the lipopolysaccharide transport and assembly complex. The LptBFG transporter is composed of two ATP- binding proteins (LptB) and two transmembrane proteins (LptF and LptG). {ECO:0000269 PubMed:19500581}.
KEGG pathways: ABC transporters; Lipopolysaccharide export system
GO function: ATP binding (IEA); lipopolysaccharide-transporting ATPase activity (IDA)
GO process: lipopolysaccharide transport (IMP)
GO component: ATP-binding cassette (ABC) transporter complex (IDA); cytoplasm (IEA); plasma membrane (IDA)
Domains: AAA+ ATPase domain; ABC transporter, conserved site; ABC_transporter-like; P-loop containing nucleoside triphosphate hydrolase